Relations of Homo sapiens ZNF420 in PhosphoSitePlus, through Pathway Commons

ZNF420 has its phosphorylation controlled by ATM [PMID 19377469, 22334068].